Phospholipid metabolism in Salmonella heidelberg (strain SL476)

Class: Lipid metabolism

Member: Phosphate acyltransferase, gene plsX (SeHA_C1306), UniProt B4TFG7, EC 2.3.1.274
  a fatty acyl-[ACP] + phosphate = an acyl phosphate + holo-[ACP] [RHEA:42292]
  Location: Cytoplasm
  Function: Catalyzes the reversible formation of acyl-phosphate (acyl-PO(4)) from acyl-[acyl-carrier-protein] (acyl-ACP). This enzyme utilizes acyl-ACP as fatty acyl donor, but not acyl-CoA.
  Evidence for the pathway: by sequence model
Member: Glycerol-3-phosphate acyltransferase, gene plsY (SeHA_C3461), UniProt B4TI58, EC 2.3.1.15, 2.3.1.n5
  sn-glycerol 3-phosphate + an acyl-CoA = a 1-acyl-sn-glycero-3-phosphate + CoA [RHEA:15325]
  a fatty acyl-[ACP] + sn-glycerol 3-phosphate = a 1-acyl-sn-glycero-3-phosphate + holo-[ACP] [RHEA:42300]
  Location: Cell inner membrane; Multi-pass membrane protein
  Function: Catalyzes the transfer of an acyl group from acyl-ACP to glycerol-3-phosphate (G3P) to form lysophosphatidic acid (LPA). This enzyme can also utilize acyl-CoA as fatty acyl donor, but not acyl-PO(4).
  Evidence for the pathway: by sequence model
